MNXR185014: plasminogen activator Pla

Reaction: Peptides-holder (MNXM1091371) + a plasmin (MNXM9031) = Glu-plasminogens (MNXM18118) + H2O (WATER)
Not balanced or not checked.
EC numbers: 3.4.23.48 (plasminogen activator Pla)

The same reaction in each source database:
- ModelSEED rxn43201: H2O + Glu-plasminogens = Plasmins + Peptides-holder
